Pathway figure: KLF participates in the pyroptosis process of ulcerative enteritis through positive regulation of TXNIP/NLRP3 pathway
Paper: KLF4 interacts with TXNIP to modulate the pyroptosis in ulcerative colitis via regulating NLRP3 signaling. Yuan Chen, et al. Immun Inflamm Dis. 2024 Feb;12(2). PMC10898204, F5
Text mining of the figure suggests these Homo sapiens genes: KLF4, TXNIP, NLRP3, GSDMD

Caption: KLF participates in the pyroptosis process of ulcerative enteritis through positive regulation of TXNIP/NLRP3 pathway. Adenosine 5‐triphosphate/lipopolysaccharide stimulation can activate the expression of KLF4, and KLF4 is regulating the expression of TXNIP. At the same time, TXNIP/NLRP3 signaling pathway is the classic pathway regulating pyroptosis. Therefore, in this study, KLF4 regulates TXNIP/NLRP3 pathway to participate in the pyroptosis process of Ulcerative colitis
